MNXR181634: alcohol dehydrogenase [NAD(P)+]

Reaction: (R)-linalool (MNXM1106989) + NADP(+) (MNXM5) = (2E)-geranial (MNXM1368412) + H(+) (MNXM1) + NADPH (MNXM738702)
Mass and charge balanced.
Compounds:
- (R)-linalool (MNXM1106989; chebi:28), C10H18O, charge 0, SMILES C=C[C@](C)(O)CCC=C(C)C
- NADP(+) (MNXM5; chebi:58349), C21H25N7O17P3, charge -3, SMILES NC(=O)C1=CC=C[N+]([C@@H]2O[C@H](COP(=O)([O-])OP(=O)([O-])OC[C@H]3O[C@@H](N4C=NC5=C4N=CN=C5N)[C@H](OP(=O)([O-])[O-])[C@@H]3O)[C@@H](O)[C@H]2O)=C1
- (2E)-geranial (MNXM1368412; chebi:16980), C10H16O, charge 0, SMILES CC(C)=CCC/C(C)=C/C=O
- H(+) (MNXM1; mnx:PROTON), H, charge 1, SMILES [H+]
- NADPH (MNXM738702; chebi:57783), C21H26N7O17P3, charge -4, SMILES NC(=O)C1=CN([C@@H]2O[C@H](COP(=O)([O-])OP(=O)([O-])OC[C@H]3O[C@@H](N4C=NC5=C4N=CN=C5N)[C@H](OP(=O)([O-])[O-])[C@@H]3O)[C@@H](O)[C@H]2O)C=CC1
EC numbers: 1.1.1.71 (alcohol dehydrogenase [NAD(P)(+)])

The same reaction in each source database:
- ModelSEED rxn36308 (alcohol dehydrogenase [NAD(P)+]; ALCOHOL-DEHYDROGENASE-NADP+-RXN.c.metaexp.CPD-8996_GERANIAL_NADP_NADPH; alcohol dehydrogenase [NAD(P)]; alcohol:NAD(P)+ oxidoreductase; aldehyde reductase (NADPH/NADH); retinal reductase): NADP + (-)-Linalool = NADPH + H+ + Geranial
